Organism: Mus musculus
Source: TRRUST v2
Content: regulatory links found by sentence-based text mining and checked by hand

Repressed targets (2):
- Igll1 (immunoglobulin lambda-like polypeptide 1): PMID 11387214
- Myc (Myc proto-oncogene, bHLH transcription factor): PMID 20566697

Transcription factor: Ikzf3 (IKAROS family zinc finger 3)
